SGCB
Organism: Homo sapiens
Identifier: Q16585
Protein name: Beta-sarcoglycan

Regulation collected from pathway and interaction resources:
ESR1 (Estrogen receptor) induces transcription of SGCB [HTRI, HTRIdb, DoRothEA confidence D; PMID 20034404]
Binding partners, no direction known: BRICD5 [HINT, HuRI; PMID 33961781]; SGCD [HPRD, MPPI; PMID 9864373]; SGCZ [HuRI, IntAct; PMID 32296183]; SGCZ [HINT, HPRD; PMID 33961781, 12189167]

Intercellular roles and location: adhesion, cell surface, extracellular, intracellular, matrix adhesion, plasma membrane, plasma membrane transmembrane, transmembrane, transmembrane predicted